5-Dehydroshikimate (cpd01725) in ModelSEED biochemistry

formula C7H7O5, charge -1, mass 171.0; SMILES O=C([O-])C1=C[C@@H](O)[C@@H](O)C(=O)C1; InChIKey XNEFHYFPRJBTJF-INEUFUBQSA-M

KEGG C02652

Formed in:
- NADP + Shikimate <=> NADPH + H+ + 5-Dehydroshikimate (rxn01741, EC 1.1.1.25)
- 5-Dehydroquinate => H2O + 5-Dehydroshikimate (rxn11213)